Muc16 (MGI:MGI:1920982)
Organism: Mus musculus
Type: Gene Ontology causal activity model

Annotated activities:
- Muc16 acts causally upstream of or within negative regulation of wound healing (occurs in cornea epithelium) [mutant phenotype: PMID 24812549]
- Muc16 acts causally upstream of or within negative regulation of epithelial cell proliferation (occurs in cornea epithelium) [mutant phenotype: PMID 24812549]
- Muc16 acts causally upstream of or within negative regulation of interleukin-6 production (occurs in conjunctival sac) [mutant phenotype: PMID 24812549]
- Muc16 has no recorded molecular function [no data found: GO_REF:0000015]
Other statements:
- Muc16 (located in external side of plasma membrane (part of ovary; part of epithelial cell)) [direct assay: PMID 18637025]